Organism: Homo sapiens
Source: miRTarBase
Content: experimentally tested microRNA to target interactions; genes are those of the organism named

Repressed targets with strong evidence (37):
- KLF8 (KLF transcription factor 8): Luciferase reporter assay, qRT-PCR, Western blot (site CUGCUAUGAAAACCUAAGCCAUU); PMID 26235874
- MMP11 (matrix metallopeptidase 11): ChIP-seq, Luciferase reporter assay, qRT-PCR, Western blot; PMID 27323416
- ROCK2 (Rho associated coiled-coil containing protein kinase 2): Luciferase reporter assay, qRT-PCR, Western blot; PMID 25065599
- SMAD5 (SMAD family member 5): Luciferase reporter assay, qRT-PCR, Western blot; Western blot; PMID 22139076, 27293991
- ESRRA (estrogen related receptor alpha): Luciferase reporter assay, qRT-PCR, Western blot (site GGGGGCCUUGCGGAAGCCAUAGGGGGCUGCACGGGAUGCG, GGGGGCCUUGCGGAAAUAGGGGGCUGCACGGGAUGCG); PMID 27227989
- DLX5 (distal-less homeobox 5): Luciferase reporter assay, Western blotting, qRT-PCR (site GTTTCACTGTTATTTTATAACGT); PMID 38760791
- PTK2 (protein tyrosine kinase 2): ChIP-seq, Immunohistochemistry, Luciferase reporter assay, qRT-PCR, Western blot; PMID 28415713
- HOXA10 (homeobox A10): Luciferase reporter assay (site gttttctgggggaaaaagccata); Luciferase reporter assay, qRT-PCR, Western blot; PMID 22439757, 24607788
- RUNX2 (RUNX family transcription factor 2): Luciferase reporter assay, qRT-PCR, Western blot; PMID 25634212
- FOXO1 (forkhead box O1): Luciferase reporter assay, qRT-PCR, Western blot; Luciferase reporter assay; PMID 25888950, 26261511, 27486383
- PTPRD (protein tyrosine phosphatase receptor type D): Luciferase reporter assay, qRT-PCR; PMID 28159835
- STAT6 (signal transducer and activator of transcription 6): Luciferase reporter assay, qRT-PCR, Western blot; Western blot; Luciferase reporter assay, Western blotting, qRT-PCR (site gguCAUAGAUCCUAAGCCAUa); PMID 22139076, 27293991, 35702088
- DAPK2 (death associated protein kinase 2): Flow, Immunoprecipitaion, Luciferase reporter assay, Microarray, qRT-PCR, Western blot; PMID 27683111
- TXNIP (thioredoxin interacting protein): Luciferase reporter assay; PMID 26885264
- CEBPD (CCAAT enhancer binding protein delta): Luciferase reporter assay, Microarray, qRT-PCR, Western blot; PMID 25554493
- RBAK (RB associated KRAB zinc finger): ChIP-seq, Luciferase reporter assay, qRT-PCR, Western blot; PMID 27323416
- EGFR (epidermal growth factor receptor): Luciferase reporter assay, Western blot; PMID 27524492
- BCL2 (BCL2 apoptosis regulator): Luciferase reporter assay, qRT-PCR, ; PMID 25230140
- KLF4 (KLF transcription factor 4): Luciferase reporter assay, qRT-PCR, Western blot; PMID 27302923
- RAET1K (retinoic acid early transcript 1K (pseudogene)): Luciferase reporter assay, Western blotting, qRT-PCR, Flow cytometry (site GCACAACCCAACCCAAAGCCAUGG); PMID 32010197
- APC (APC regulator of Wnt signaling pathway): Luciferase reporter assay, qRT-PCR (site UUGUUAGAGGGUUUUUGUUCUGGAAGCCAUA, UAGGAAAAAAAUAGUAAAGCCAAG); Luciferase reporter assay, Western blot; PMID 18632633, 24850830
- MYC (MYC proto-oncogene, bHLH transcription factor): Luciferase reporter assay, Western blot (site gagacugaaagauuuagccauaa); PMID 23176581
- VLDLR (very low density lipoprotein receptor): Luciferase reporter assay, qRT-PCR, Western blot (site UAGAAAGCCAUAUUC); PMID 24903309
- JAK2 (Janus kinase 2): Luciferase reporter assay, Western blot (site ACUAAAUUUAAGCUUAAGCCAUA); qRT-PCR, Western blot; Luciferase reporter assay, Western blotting, qRT-PCR (site ACUAAAUUUAAGCUUAAGCCAUA); PMID 19666866, 22310976, 34176097
- ROCK1 (Rho associated coiled-coil containing protein kinase 1): Immunohistochemistry, Luciferase reporter assay, Western blot, qRT-PCR (site CUAUGCAUUUUUGCCAAGCCAUA, CUAUGCAUUUUUGCCAAGGCAUA); Luciferase reporter assay, qRT-PCR, Western blot; PMID 24465504, 25065599
- MTSS1 (MTSS I-BAR domain containing 1): Luciferase reporter assay, qRT-PCR, Western blot; PMID 23017832
- PHLPP2 (PH domain and leucine rich repeat protein phosphatase 2): Luciferase reporter assay, qRT-PCR, Western blot; PMID 25888950
- IRS2 (insulin receptor substrate 2): Luciferase reporter assay (site AGCCAU, GCCA 芒鈥犫 TCTA); PMID 23579070
- BMPR2 (bone morphogenetic protein receptor type 2): Luciferase reporter assay, qRT-PCR, Western blot; PMID 22139076
- SMAD1 (SMAD family member 1): Immunohistochemistry (IHC), Immunoprecipitaion (IP), In situ hybridization, Luciferase reporter assay, qRT-PCR, Western blotting; PMID 34145212
- SLC6A4 (solute carrier family 6 member 4): Luciferase reporter assay; PMID 24952960
- NR3C2 (nuclear receptor subfamily 3 group C member 2): Luciferase reporter assay, qRT-PCR; PMID 19944075
- PPM1E (protein phosphatase, Mg2+/Mn2+ dependent 1E): Luciferase reporter assay; PMID 27793001
- HTR1A (5-hydroxytryptamine receptor 1A): Luciferase reporter assay; PMID 24952960
- E2F1 (E2F transcription factor 1): Flow, Immunoprecipitaion, Luciferase reporter assay, Microarray, qRT-PCR, Western blot; PMID 27683111
- SIAH1 (siah E3 ubiquitin protein ligase 1): Luciferase reporter assay (site AAGCCAT); Luciferase reporter assay, westernblotting; PMID 24503442, 33134300
- PTPN1 (protein tyrosine phosphatase non-receptor type 1): Luciferase reporter assay, Western blotting, qRT-PCR (site UUCCAAGGGUAUGGGAAGCCAUA); PMID 35610725

Weak evidence from HITS-CLIP, PMID 19536157 (5):
- PCTP (phosphatidylcholine transfer protein)
- AMOTL2 (angiomotin like 2)
- WDR82P1 (WD repeat domain 82 pseudogene 1)
- TRIM66 (tripartite motif containing 66)
- SNED1 (sushi, nidogen and EGF like domains 1)

Weak evidence from HITS-CLIP, PMID 23313552 (7):
USP9Y, NSA2, MPL, TSC22D2, CEP135, SKIL, MBNL1

Weak evidence from HITS-CLIP, PMID 23706177 (2):
- COX6B1 (cytochrome c oxidase subunit 6B1)
- SLC19A3 (solute carrier family 19 member 3)

Weak evidence from HITS-CLIP, PMID 23824327 (11):
- CCDC85C (coiled-coil domain containing 85C)
- CENPN (centromere protein N)
- GPX8 (glutathione peroxidase 8 (putative))
- LAX1 (lymphocyte transmembrane adaptor 1)
- LRRC15 (leucine rich repeat containing 15)
- PEX2 (peroxisomal biogenesis factor 2)
- PIAS4 (protein inhibitor of activated STAT 4)
- RAB3GAP2 (RAB3 GTPase activating non-catalytic protein subunit 2)
- SCYL3 (SCY1 like pseudokinase 3)
- ST8SIA4 (ST8 alpha-N-acetyl-neuraminide alpha-2,8-sialyltransferase 4)
- TNPO2 (transportin 2)

Weak evidence from HITS-CLIP, PMID 27418678 (2):
- LDHA (lactate dehydrogenase A)
- ATXN7L1 (ataxin 7 like 1)

Weak evidence from Immunoblot, Microarray, PMID 26364608 (1):
SRC

Weak evidence from PAR-CLIP, PMID 20371350 (5):
CAPZA2 HMGB2 ZNF107 ZNF468 ZNF846

Weak evidence from PAR-CLIP, PMID 21572407 (4):
ARC, HEYL, KIAA1143, SLC39A6

Weak evidence from PAR-CLIP, PMID 22012620 (3):
- TRIM4 (tripartite motif containing 4)
- DPP8 (dipeptidyl peptidase 8)
- GNL1 (G protein nucleolar 1)

Weak evidence from PAR-CLIP, PMID 22100165 (10):
APOA1, CDR1, GAGE1, IL17RA, KIF6, PCP4L1, PIP5K1A, TOX4, TTLL7, VNN3P

Weak evidence from PAR-CLIP, PMID 22291592 (2):
KIAA1958, GATA6

Weak evidence from PAR-CLIP, PMID 23446348 (4):
MARCKS, NHS, BIRC5, ZNF805

Weak evidence from PAR-CLIP, PMID 23592263 (1):
NUFIP2

Weak evidence from PAR-CLIP, PMID 24398324 (1):
- XBP1P1 (X-box binding protein 1 pseudogene 1)

Weak evidence from PAR-CLIP, PMID 26701625 (2):
TRAF6, ZNF609

Weak evidence from PAR-CLIP, PMID 27292025 (1):
POLH

microRNA: hsa-miR-135a-5p
